Pathway: L-arabinose degradation via L-ribulose
Organism: Pectobacterium carotovorum subsp. carotovorum (strain PC1)

Class: Carbohydrate degradation

Sub-pathway: D-xylulose 5-phosphate from L-arabinose (bacterial route)
Step 1 of 3: L-arabinose isomerase, gene araA (PC1_2027), UniProt C6DH19, EC 5.3.1.4
  beta-L-arabinopyranose = L-ribulose [RHEA:14821]
  Cofactors: Mn(2+)
  Function: Catalyzes the conversion of L-arabinose to L-ribulose.
  Evidence for the pathway: by sequence model
Step 2 of 3: Ribulokinase, gene araB (PC1_2028), UniProt C6DH20, EC 2.7.1.16
  D-ribulose + ATP = D-ribulose 5-phosphate + ADP + H(+) [RHEA:17601]
  L-ribulose + ATP = L-ribulose 5-phosphate + ADP + H(+) [RHEA:22072]
  Evidence for the pathway: by sequence model
